dihydromyricetin
Homo sapiens, Comparative Toxicogenomics Database, MeSH C472036

Dihydromyricetin results in decreased phosphorylation of protein:
- AKT1, EGFR, MAPK1, MAPK3 (PMID 36807944)
- MAPK8, MAPK9 (PMID 30259634)

Dihydromyricetin results in decreased expression of protein:
- BIRC5, MKI67 (PMID 36807944)
- BCL2L2 (PMID 27539140)
- MMP2 (PMID 30259634)

Dihydromyricetin results in increased cleavage of protein:
- CASP3, CASP7, CASP9, PARP1 (PMID 27539140)

Dihydromyricetin results in increased phosphorylation of protein:
- MAPK1, MAPK3 (PMID 27539140)

Dihydromyricetin results in increased expression of:
- BECN1 (PMID 24444546)

Interactions in context:
- dihydromyricetin inhibits the reaction [ABCB1 protein results in decreased uptake of Daunorubicin] (PMID 34217736)
- AKT1 protein modified form inhibits the reaction [[benzyloxycarbonylleucyl-leucyl-leucine aldehyde co-treated with dihydromyricetin] results in increased ubiquitination of BIRC5 protein] (PMID 36807944)
- AKT1 protein modified form inhibits the reaction [dihydromyricetin results in increased cleavage of CASP3 protein] (PMID 36807944)
- dihydromyricetin inhibits the reaction [EGF protein results in increased phosphorylation of AKT1 protein] (PMID 36807944)
- [benzyloxycarbonylleucyl-leucyl-leucine aldehyde co-treated with dihydromyricetin] results in increased ubiquitination of BIRC5 protein (PMID 36807944)
- benzyloxycarbonylleucyl-leucyl-leucine aldehyde inhibits the reaction [dihydromyricetin results in decreased expression of BIRC5 protein] (PMID 36807944)
- BIRC5 protein inhibits the reaction [dihydromyricetin results in increased cleavage of CASP3 protein] (PMID 36807944)
- dihydromyricetin results in decreased expression of and results in increased degradation of BIRC5 protein (PMID 36807944)
- EGFR protein mutant form inhibits the reaction [dihydromyricetin results in decreased expression of BIRC5 protein] (PMID 36807944)
- Acetylcysteine promotes the reaction [dihydromyricetin results in increased cleavage of CASP3 protein] (PMID 27539140)
- benzyloxycarbonylvalyl-alanyl-aspartyl fluoromethyl ketone inhibits the reaction [dihydromyricetin results in increased cleavage of CASP3 protein] (PMID 36807944)
- pyrazolanthrone promotes the reaction [dihydromyricetin results in increased cleavage of CASP3 protein] (PMID 27539140)
- U 0126 promotes the reaction [dihydromyricetin results in increased cleavage of CASP3 protein] (PMID 27539140)
- Acetylcysteine promotes the reaction [dihydromyricetin results in increased cleavage of CASP7 protein] (PMID 27539140)
- pyrazolanthrone promotes the reaction [dihydromyricetin results in increased cleavage of CASP7 protein] (PMID 27539140)
- U 0126 promotes the reaction [dihydromyricetin results in increased cleavage of CASP7 protein] (PMID 27539140)
- Acetylcysteine promotes the reaction [dihydromyricetin results in increased cleavage of CASP9 protein] (PMID 27539140)
- pyrazolanthrone promotes the reaction [dihydromyricetin results in increased cleavage of CASP9 protein] (PMID 27539140)
- U 0126 promotes the reaction [dihydromyricetin results in increased cleavage of CASP9 protein] (PMID 27539140)
- dihydromyricetin inhibits the reaction [EGF protein results in increased phosphorylation of EGFR protein] (PMID 36807944)
- dihydromyricetin inhibits the reaction [EGF protein results in increased phosphorylation of MAPK1 protein] (PMID 36807944)
- dihydromyricetin inhibits the reaction [EGF protein results in increased phosphorylation of MAPK3 protein] (PMID 36807944)
- EGFR protein mutant form inhibits the reaction [dihydromyricetin results in decreased phosphorylation of EGFR protein] (PMID 36807944)
- Acetylcysteine inhibits the reaction [dihydromyricetin results in increased phosphorylation of MAPK1 protein] (PMID 27539140)
- Acetylcysteine inhibits the reaction [dihydromyricetin results in increased phosphorylation of MAPK3 protein] (PMID 27539140)
- dihydromyricetin results in decreased phosphorylation of and results in decreased activity of MTOR protein (PMID 24444546)
- Acetylcysteine promotes the reaction [dihydromyricetin results in increased cleavage of PARP1 protein] (PMID 27539140)
- benzyloxycarbonyl-valyl-alanyl-aspartic acid analog inhibits the reaction [dihydromyricetin results in increased cleavage of PARP1 protein] (PMID 27539140)
- pyrazolanthrone promotes the reaction [dihydromyricetin results in increased cleavage of PARP1 protein] (PMID 27539140)
- U 0126 promotes the reaction [dihydromyricetin results in increased cleavage of PARP1 protein] (PMID 27539140)

Effects on cell and tissue processes:
- dihydromyricetin results in increased apoptotic process, in Lung, Cell Line, Tumor (PMID 27539140)
- dihydromyricetin results in decreased cell growth, in Lung, Cell Line, Tumor (PMID 36807944)
- Acetylcysteine inhibits the reaction [dihydromyricetin results in decreased cell population proliferation], in Lung, Cell Line, Tumor (PMID 27539140)
- dihydromyricetin results in decreased cell population proliferation, in Lung, Cell Line, Tumor (PMID 27539140, 36807944)
- dihydromyricetin results in decreased cell population proliferation, in A549 Cells (PMID 36807944)
- pyrazolanthrone inhibits the reaction [dihydromyricetin results in decreased cell population proliferation], in Lung, Cell Line, Tumor (PMID 27539140)
- [U 0126 co-treated with Acetylcysteine co-treated with pyrazolanthrone] inhibits the reaction [dihydromyricetin results in decreased cell population proliferation], in Lung, Cell Line, Tumor (PMID 27539140)
- U 0126 inhibits the reaction [dihydromyricetin results in decreased cell population proliferation], in Lung, Cell Line, Tumor (PMID 27539140)
- AKT1 protein modified form inhibits the reaction [dihydromyricetin results in decreased cellular metabolic process], in Lung, Cell Line, Tumor (PMID 36807944)
- benzyloxycarbonylvalyl-alanyl-aspartyl fluoromethyl ketone inhibits the reaction [dihydromyricetin results in decreased cellular metabolic process], in A549 Cells (PMID 36807944)
- benzyloxycarbonylvalyl-alanyl-aspartyl fluoromethyl ketone inhibits the reaction [dihydromyricetin results in decreased cellular metabolic process], in Lung, Cell Line, Tumor (PMID 36807944)
- BIRC5 protein inhibits the reaction [dihydromyricetin results in decreased cellular metabolic process], in Lung, Cell Line, Tumor (PMID 36807944)
- dihydromyricetin results in decreased cellular metabolic process, in A549 Cells (PMID 36807944)
- dihydromyricetin results in decreased cellular metabolic process, in Lung, Cell Line, Tumor (PMID 36807944)
- EGFR protein mutant form inhibits the reaction [dihydromyricetin results in decreased cellular metabolic process], in Lung, Cell Line, Tumor (PMID 36807944)
- dihydromyricetin results in increased negative regulation of cell migration, in Retinal Pigment Epithelium, Cell Line (PMID 30259634)
- dihydromyricetin results in increased negative regulation of cell migration, in Nasopharynx, Cell Line, Tumor (PMID 35112788)
- dihydromyricetin affects negative regulation of cell population proliferation, in Hep G2 Cells (PMID 24444546)
- dihydromyricetin results in increased negative regulation of ERK1 and ERK2 cascade, in Nasopharynx, Cell Line, Tumor (PMID 35112788)
- dihydromyricetin affects positive regulation of autophagy, in Hep G2 Cells (PMID 24444546)
- dihydromyricetin inhibits the reaction [Nanotubes, Carbon results in increased positive regulation of lipid storage], in Aorta, Muscle, Smooth, Vascular, Myocytes, Smooth Muscle, Cells, Cultured (PMID 31047983)
- dihydromyricetin results in increased reactive oxygen species biosynthetic process, in Lung, Cell Line, Tumor (PMID 27539140)
- dihydromyricetin affects regulation of mitochondrial membrane potential, in Lung, Cell Line, Tumor (PMID 27539140)
- dihydromyricetin affects regulation of signal transduction, in Hep G2 Cells (PMID 24444546)
